# fumarase hydratase

Organism: Escherichia coli K-12

## Subunits
Fumarate hydratase class I, aerobic (fumA, UniProt P0AC33), 2 copies, EC 4.2.1.2; 5.3.2.2. Involved in lyase activity. It functions as an aerobic enzyme in the citric acid cycle. It accounts for about 80% of the fumarase activity when the bacteria grows aerobically.
Fumarate hydratase class I, anaerobic (fumB, UniProt P14407), 2 copies, EC 4.2.1.2; 4.2.1.81. Involved in lyase activity. It functions in the generation of fumarate for use as an anaerobic electron acceptor.
Fumarate hydratase class II (fumC, UniProt P05042), 4 copies, EC 4.2.1.2. Involved in fumarate hydratase activity. (S)-malate = fumarate + H(2)O.

## Reactions catalysed
Fumaric acid + Water => L-Malic acid